Pathway: L-methionine biosynthesis via de novo pathway
Organism: Brucella abortus (strain 2308)

Class: Amino-acid biosynthesis

Sub-pathway: O-acetyl-L-homoserine from L-homoserine
Step 1 of 1: Homoserine O-acetyltransferase, gene metAA (BAB2_0751), UniProt Q2YKB2, EC 2.3.1.31
  L-homoserine + acetyl-CoA = O-acetyl-L-homoserine + CoA [RHEA:13701]
  Location: Cytoplasm
  Evidence for the pathway: by sequence model
